MNXR96427: Beta oxidation of fatty acid

Reaction: C8:1fatty acyl-carnitine, derived from C18:3 (MNXM163336) [side 1] = C8:1fatty acyl-carnitine, derived from C18:3 (MNXM163336) [side 2]
Mass and charge balanced. Transport between compartments.
Compounds:
- C8:1fatty acyl-carnitine, derived from C18:3 (MNXM163336; biggM:c81_5Zcrn)

The same reaction in each source database:
- BiGG C81CRNtm (Beta oxidation of fatty acid): C8:1fatty acyl-carnitine, derived from C18:3 [mitochondrion] = C8:1fatty acyl-carnitine, derived from C18:3 [cytosol]
- BiGG C81CRNtx (Beta oxidation of fatty acid): C8:1fatty acyl-carnitine, derived from C18:3 [cytosol] = C8:1fatty acyl-carnitine, derived from C18:3 [peroxisome]
